IGHG4 (immunoglobulin heavy constant gamma 4 (G4m marker))
Signalling relations curated in SPIKE. Organism: Homo sapiens.

Interacts with: IGKC [PMID 1522589]